Gene Expression Disruptions of Organism versus Organ in Drosophila Species Hybrids
Gene Expression Disruptions of Organism versus Organ in Drosophila Species Hybrids. Daniel J. Catron, et al. PLoS One. 2008;3(8):e3009. PMC2500191, F1

, .

Candidate Drosophila melanogaster genes, from OCR of the figure and alias matching: bgcn, bam, aly, comr, achi, topi, mia, nht, SA1, sa, fzo, janB, Mst87F, Mst98Ca, Mst98Cb
